Pathway figure: Pik3ip1 Modulates Cardiac Hypertrophy by Inhibiting PI3K Pathway
Paper: Pik3ip1 Modulates Cardiac Hypertrophy by Inhibiting PI3K Pathway. Hong Ki Song, et al. PLoS One. 2015;10(3):e0122251. PMC4380398, F7
Text mining of the figure suggests these Homo sapiens genes: IGF1, PIK3IP1, MTOR, EEF2K, EEF2

Caption: A schematic model of Pik3ip1-deficiency-mediated cardiomyocyte hypertrophy. Pik3ip1 inhibits PI3K activity through interacting with p110. Knockdown of Pik3ip1 could increase AKT activity in basal conditions. Activated AKT induces hypertrophy by activation of the mTOR pathway. mTOR increases cell growth and protein synthesis through activation of p70s6k and eEF2. Pik3ip1-deficiency-mediated cardiomyocyte hypertrophy is attenuated by treatment with the PI3K inhibitor, LY294002. In addition, Pik3ip1 can attenuate IGF1-induced hypertrophy by inhibiting PI3K activity.
